NADE modulates death signalling

Organism: Homo sapiens
Source: Reactome R-HSA-205025; GO: regulation of apoptotic signaling pathway (GO:2001233)

Part of: Cell death signalling via NRAGE, NRIF and NADE

NADE protein (p75NTR-associated cell death executor) may induce cell death upon NGF binding, but not BDNF, NT3, or NT4/5 binding, to p75NTR. The NADE-dependent apoptosis is modulated by the 14-3-3-epsilon protein (Kimura MT et al, 2001).
References, PMID: 11278287

Steps in order:

(1) p75NTR binds to NADE
The NADE protein interacts with p75NTR to mediate cell death. The interaction is mediated by NADE NES (nuclear export signal), also responsible for self-association of NADE (Mukai J et al, 2002).
Inputs: mature NGF homodimer:p75NTR [plasma membrane] + NADE (BEX3) [cytosol]
Outputs: NGF:p75NTR:NADE [plasma membrane]
Where:
  mature NGF homodimer:p75NTR = complex of mature beta-NGF homodimer, NGFR
  mature beta-NGF homodimer = complex of 2 NGF
  NGF:p75NTR:NADE = complex of mature NGF homodimer:p75NTR, NADE (BEX3)
References, PMID: 11830582, 10764727
Next: step 2

(2) p75NTR:NADE promotes caspase2/3 activation
Once bound to the NGF:p75NTR complex, NADE contributes to cell death signalling by promoting activation of caspases 2 and 3. It is unclear whether JNK activation is involved. The apoptotic function of NADE was observed in oligodendrocytes (Mukai et al. 2002).
Inputs: Procaspases 2, 3
Outputs: Active Caspases 2, 3
Takes place in: cytosol
Catalyst: NGF:p75NTR:NADE [plasma membrane], cysteine-type endopeptidase activator activity involved in apoptotic process (active unit: NADE (BEX3))
Where:
  Procaspases 2, 3 = any of CASP3(1-277), CASP2(2-452)
  Active Caspases 2, 3 = any of Active Caspase-2 heterotetramer, Caspase-3
  Active Caspase-2 heterotetramer = complex of 2 Caspase-2
  Caspase-2 = complex of CASP2(348-452), CASP2(170-325)
  Caspase-3 = complex of 2 Caspase-3 heterodimer
  Caspase-3 heterodimer = complex of CASP3(29-175), CASP3(176-277)
References, PMID: 11830582
Next: step 3

(3) 14-3-3epsilon attentuates NADE-related apoptosis
NADE forms a complex with the 14-3-3epsilon isoform. The last one interacts with caspase 3 through its C terminal region. The NADE:4-3-3epsilon complex negatively regulates p75NTR-mediated apoptosis, probably by down regulating caspase activity.
Inputs: NGF:p75NTR:NADE [plasma membrane] + YWHAE dimer [cytosol]
Outputs: NGF ligand:p75NTR:NADE:14-3-3epsilon [plasma membrane]
Where:
  YWHAE dimer = complex of 2 YWHAE
  NGF ligand:p75NTR:NADE:14-3-3epsilon = complex of NGF:p75NTR:NADE, YWHAE dimer
References, PMID: 11278287

Genes (6): BEX3, CASP2, CASP3, NGF, NGFR, YWHAE